Organism: Homo sapiens
Source: HPMR, functional category of intercellular communication
Parent category: receptor

Members (17):
1. GPR174, GPR18, GPR20, GPR55, GPR87, LPAR4, LPAR5, OXGR1, P2RY1, P2RY10, P2RY11, P2RY12, P2RY13, P2RY2, P2RY4, P2RY6, SUCNR1

Category: purinergic uridine 7tm a